Organism: Homo sapiens
Source: CPAD, pathway category

Members (2):
1. CCL21, CCR7

Category: MAPK signaling pathway; PI3K-Akt signaling pathway